1-deoxy-D-xylulose 5-phosphate biosynthesis in Macrococcoides caseolyticum (strain JCSC5402) (Macrococcus caseolyticus)

Class: Metabolic intermediate biosynthesis

Sub-pathway: 1-deoxy-D-xylulose 5-phosphate from D-glyceraldehyde 3-phosphate and pyruvate
Step 1 of 1: 1-deoxy-D-xylulose-5-phosphate synthase, gene dxs (MCCL_1167), UniProt B9E6Q6, EC 2.2.1.7
  D-glyceraldehyde 3-phosphate + pyruvate + H(+) = 1-deoxy-D-xylulose 5-phosphate + CO2 [RHEA:12605]
  Cofactors: Mg(2+), thiamine diphosphate
  Evidence for the pathway: by sequence model
